# Malat1 (metastasis associated lung adenocarcinoma transcript 1)

Organism: Homo sapiens
Source: OmniPath curated lncRNA targets

Targets, direction not stated (1):
- SRSF1 (serine and arginine rich splicing factor 1): lncrnadb; PMID 20149803
